A KEGG ortholog group

## Diseases
* Primary dystonia (H00831)
* Neurodevelopmental disorder with movement abnormalities or hypotonia (H02397)

## Functional classification
* KEGG Orthology (KO) > Brite Hierarchies > Protein families: genetic information processing > Ribosome biogenesis
* Ribosome biogenesis > Eukaryotic type > Sno RNPs > Box H/ACA snoRNPs

This ortholog is protein SHQ1.
KEGG ortholog K14764
Symbol: SHQ1

## Genes in model organisms
* Homo sapiens (human): SHQ1
* Mus musculus (house mouse): Shq1
* Drosophila melanogaster (fruit fly): CG10055
* Caenorhabditis elegans (nematode): Y48A5A.1
* Saccharomyces cerevisiae (budding yeast): SHQ1
* Rattus norvegicus (rat): Shq1
* Danio rerio (zebrafish): shq1
* Schizosaccharomyces pombe (fission yeast): shq1

## References
* Grozdanov PN et al. SHQ1 is required prior to NAF1 for assembly of H/ACA small nucleolar and telomerase RNPs. RNA 15:1188-97 (2009) doi:10.1261/rna.1532109
